agarose degradation locus of Aquimarina sp. ERC-38 (PUL0703)
============================================================

Experimentally studied polysaccharide utilization locus (dbCAN-PUL).
Substrate: agarose
Direction: degradation
Organism: Aquimarina sp. ERC-38
Genome: NZ_CP098511.1, 2147167-2215680
Loci: NBT05_RS08975-NBT05_RS09160 (NBT05_08965-NBT05_09150)
Evidence: enzyme activity assay, recombinant protein expression, thin layer chromatography
PMID: 37002465
CAZyme families: CE1,GH117|GH117,GH16_15,GH16_16,GH16_16|CBM6,GH2,GH82,GH86,GH86|GH86|CBM6
Paper: Agarolytic Pathway in the Newly Isolated Aquimarina sp. Bacterial Strain ERC-38 and Characterization of a Putative beta-agarase. 37002465, Mar Biotechnol (NY). 2023 Apr;25(2):314-327. doi: 10.1007/s10126-023-10206-7. Epub 2023 Apr 1.

Marine microbes, particularly Bacteroidetes, are a rich source of enzymes that can degrade diverse marine polysaccharides. Aquimarina sp. ERC-38, which belongs to the Bacteroidetes phylum, was isolated from seawater in South Korea. It showed agar-degrading activity and required an additional carbon source for growth on marine broth 2216. Here, the genome of the strain was sequenced to understand its agar degradation mechanism, and 3615 protein-coding sequences were predicted, which were assigned putative functions according to their annotated functional feature categories. In silico genome analysis revealed that the ERC-38 strain has several carrageenan-degrading enzymes but could not degrade carrageenan because it lacked genes encoding kappa-carrageenanase and S1_19A type sulfatase. Moreover, the strain possesses multiple genes predicted to encode enzymes involved in agarose degradation, which are located in a polysaccharide utilization locus. Among the enzymes, Aq1840, which is closest to ZgAgaC within the glycoside hydrolase 16 family, was characterized using a recombinant enzyme expressed in Escherichia coli BL21 (DE3) cells. An enzyme assay revealed that recombinant Aq1840 mainly converts agarose to NA4. Moreover, recombinant Aq1840 could weakly hydrolyze A5 into A3 and NA2. These results showed that Aq1840 is involved in at least the initial agar degradation step prior to the metabolic pathway that uses agarose as a carbon source for growth of the strain. Thus, this enzyme can be applied to development and manufacturing industry for prebiotic and antioxidant food additive. Furthermore, our genome sequence analysis revealed that the strain is a potential resource for research on marine polysaccharide degradation mechanisms and carbon cycling.

Genes in order:

NBT05_RS08975, 1-2229 (+): CAZyme, GH86
NBT05_RS08980, 3068-5785 (-): CAZyme, GH16_16 + CBM6
NBT05_RS08985, 6187-9291 (-): CAZyme, GH86 + GH86 + CBM6
NBT05_RS08990, 10522-12396 (-): alkaline phosphatase D family protein
NBT05_RS08995, 12686-13813 (-): CAZyme, GH16_16
NBT05_RS09000, 14800-16353 (-): hypothetical protein
NBT05_RS09005, 16367-18115 (-): RagB/SusD family nutrient uptake outer membrane protein
NBT05_RS09010, 18138-21272 (-): transporter, TC 1.B.14.6.1
NBT05_RS09015, 22200-22439 (+): hypothetical protein
NBT05_RS09020, 23398-24045 (+): T9SS type A sorting domain-containing protein
NBT05_RS09025, 24168-26816 (+): CAZyme, GH86
NBT05_RS09030, 27368-28630 (+): CAZyme, GH16_15
NBT05_RS18390, 28928-32389 (-): Ig-like domain-containing protein
NBT05_RS09050, 33687-36926 (+): transporter, TC 1.B.14.17.1
NBT05_RS09055, 36934-38439 (+): DUF1501 domain-containing protein
NBT05_RS09060, 38460-39575 (+): 6-bladed beta-propeller
NBT05_RS09065, 39648-41009 (+): transporter, TC 1.B.14.17.1
NBT05_RS09070, 41176-43470 (-): FdhF/YdeP family oxidoreductase
NBT05_RS09075, 43884-44765 (+): transcription factor, HTH_AraC,HTH_AraC,DBD-SUPERFAMILY + 0036286,DBD-SUPERFAMILY + 0035607
NBT05_RS09080, 44805-46061 (-): signal transduction protein, Pyr_redox_2
NBT05_RS09085, 46112-46420 (-): 2Fe-2S iron-sulfur cluster-binding protein
NBT05_RS09090, 46481-47638 (-): cytochrome P450
NBT05_RS09095, 47726-48544 (-): CAZyme, CE1
NBT05_RS09100, 48629-49753 (-): Zn-dependent alcohol dehydrogenase
NBT05_RS09105, 49923-51545 (-): transcription factor, GerE
NBT05_RS09110, 51840-54377 (+): CAZyme, GH2
NBT05_RS09115, 54416-55699 (+): CAZyme, GH117 + GH117
NBT05_RS09120, 55714-56730 (+): zinc-dependent alcohol dehydrogenase
NBT05_RS09125, 56756-57520 (+): SDR family NAD(P)-dependent oxidoreductase
NBT05_RS09130 (aldA), 57551-59002 (+): aldehyde dehydrogenase
NBT05_RS09135, 59626-60720 (+): mandelate racemase/muconate lactonizing enzyme family protein
NBT05_RS09140, 60771-61823 (+): aldose epimerase family protein
NBT05_RS09145, 61872-62891 (+): L-rhamnose/proton symporter RhaT
NBT05_RS09150, 62975-64555 (+): transporter, TC 2.A.21.3.21
NBT05_RS09155, 64886-66394 (-): CAZyme, GH82
NBT05_RS09160, 67324-68514 (+): aldose epimerase family protein